Curated chemical-gene interactions, Comparative Toxicogenomics Database
Organism: Mus musculus

Interactions in context:
- the compound binds to and results in decreased activity of HRH3 protein (PMID 12706455)
- the compound inhibits the reaction [[Methylhistamines binds to and results in increased activity of HRH3 protein] which results in increased transport of Calcium] (PMID 12706455)

Compound: clobenpropit (MeSH C086108)
